Hydrogen sulfide biosynthesis in Chlorobium phaeobacteroides (strain BS1)

Class: Sulfur metabolism

Sub-pathway: sulfite from sulfate
Step 1 of 3: Sulfate adenylyltransferase, gene sat (Cphamn1_1839), UniProt B3ELG8, EC 2.7.7.4
  sulfate + ATP + H(+) = adenosine 5'-phosphosulfate + diphosphate [RHEA:18133]
  Evidence for the pathway: by sequence model
